3-methyl-2-oxobutanoate(out) + H(+)(out) = 3-methyl-2-oxobutanoate(in) + H(+)(in)
Rhea reaction RHEA:71783

Left side:
- 3-methyl-2-oxobutanoate (outside): CHEBI:11851; formula C5H7O3, charge -1; SMILES CC(C)C(=O)C(=O)[O-]
- H(+) [hydron] (outside): CHEBI:15378; formula H, charge 1; SMILES [H+]
Right side:
- 3-methyl-2-oxobutanoate (inside): CHEBI:11851; formula C5H7O3, charge -1; SMILES CC(C)C(=O)C(=O)[O-]
- H(+) [hydron] (inside): CHEBI:15378; formula H, charge 1; SMILES [H+]
Reaction SMILES (left to right): CC(C)C(=O)C(=O)[O-].[H+]>>CC(C)C(=O)C(=O)[O-].[H+]
Status: approved, transport across a membrane, chemically balanced.

Enzymes curated in Swiss-Prot (11 proteins, 7 organisms):
- Rattus norvegicus (Rat): Slc16a1, Monocarboxylate transporter 1 (P53987; experimental; PMID:10417314); Slc16a7, Monocarboxylate transporter 2 (Q63344; experimental; PMID:10417314)
- Bos taurus (Bovine): SLC16A1, Monocarboxylate transporter 1 (Q3MHW6; by similarity)
- Cricetulus longicaudatus (Long-tailed dwarf hamster): SLC16A1, Monocarboxylate transporter 1 (Q03064; by similarity)
- Homo sapiens (Human): SLC16A7, Monocarboxylate transporter 2 (O60669; by similarity); SLC16A1, Monocarboxylate transporter 1 (P53985; by similarity)
- Meriones unguiculatus (Mongolian jird) (Gerbillus unguiculatus): SLC16A1, Monocarboxylate transporter 1 (O35439; by similarity); SLC16A7, Monocarboxylate transporter 2 (O35440; by similarity)
- Mesocricetus auratus (Golden hamster): SLC16A7, Monocarboxylate transporter 2 (P53988; by similarity)
- Mus musculus (Mouse): Slc16a7, Monocarboxylate transporter 2 (O70451; by similarity); Slc16a1, Monocarboxylate transporter 1 (P53986; by similarity)

Literature: PMID:10417314
